Organism: Homo sapiens
Source: DisGeNet, disease

Members (14):
B3GALNT2, B4GAT1, CRPPA, DAG1, FKRP, FKTN, GMPPB, LARGE1, POMGNT1, POMGNT2, POMK, POMT1, POMT2, RXYLT1

Category: Muscle eye brain disease